Glis3 (MGI:MGI:2444289)
Organism: Mus musculus
Type: Gene Ontology causal activity model

Annotated activities:
- Glis3 has DNA binding [direct assay: PMID 14500813]
- Glis3 has DNA-binding transcription factor activity [direct assay: PMID 14500813]
- Glis3 has RNA polymerase II transcription regulatory region sequence-specific DNA binding [direct assay: PMID 18298960]
- Glis3 acts causally upstream of or within negative regulation of transcription by RNA polymerase II [direct assay: PMID 14500813]
- Glis3 acts causally upstream of or within positive regulation of transcription by RNA polymerase II [direct assay: PMID 14500813]
Other statements:
- Glis3 (located in nucleus) [direct assay: PMID 14500813]